Mitochondrial pathway: Urea cycle
Species: Mus musculus
Database: MitoCarta3.0 (Rath et al. 2021, PMID:33174596)
Parent terms: is a Amino acid metabolism

Members (8):
- Ca5a (carbonic anhydrase 5A): (matrix)
- Slc25a2 (solute carrier family 25 (mitochondrial carrier, ornithine transporter) member 2): (inner membrane)
- Cps1 (carbamoyl-phosphate synthetase 1): (matrix)
- Otc (ornithine transcarbamylase): (matrix)
- Nags (N-acetylglutamate synthase): (matrix)
- Slc25a13 (solute carrier family 25 (mitochondrial carrier, adenine nucleotide translocator), member 13): (inner membrane)
- Slc25a15 (solute carrier family 25 (mitochondrial carrier ornithine transporter), member 15): (inner membrane)
- Ca5b (carbonic anhydrase 5B): (matrix)
